MIS18A: pathway-derived functional interactions
Reactome functional interaction network. Organism: Homo sapiens.

- MIS18A is functionally linked, without direction, to [same complex, shared input] CENPA, CENPC, CENPH, CENPI, CENPK, CENPL, CENPM, CENPN, CENPO, CENPP, CENPQ, CENPS, CENPT, CENPU, CENPW, CENPX, H4C1, HJURP, ITGB3BP, KNL1, NPM1, RBBP4, RBBP7, RUVBL1.
- MIS18A is functionally linked, without direction, to [same complex] MIS18BP1, OIP5.
- MIS18A is functionally linked, without direction, to [shared input] RSF1, SMARCA5.